# ZDHHC15
Organism: Homo sapiens
Identifier: Q96MV8
Protein name: Palmitoyltransferase ZDHHC15

Regulation collected from pathway and interaction resources:
E2F4 (Transcription factor E2F4) regulates transcription of ZDHHC15 [HTRIdb; PMID 17531812]

Intercellular roles and location: intracellular, transmembrane